KSHV entry by macropinocytosis and trafficking in the human microvascular dermal endothelial cells
Insight into the Roles of E3 Ubiquitin Ligase c-Cbl, ESCRT Machinery, and Host Cell Signaling in Kaposi's Sarcoma-Associated Herpesvirus Entry and Trafficking. Binod Kumar, et al. J Virol. 2018 Feb 15;92(4):e01376-17. PMC5790950, FIG 1

Schematic representation of KSHV entry by macropinocytosis and trafficking in the human microvascular dermal endothelial cells. (Step 1) Within minutes of KSHV binding to cell surface receptors in the non-lipid raft (NLR) region, FAK, Src, PI3-K, RhoA-GTPase, and ROS signal molecules are induced, leading to the recruitment of adaptor c-Cbl, CIB1, Crk, and p130Cas proteins, and c-Cbl is essential for actin-driven macropinocytosis. (Step 2) c-Cbl-mediated monoubiquitination (zip codes or traffic markers) of receptors or actin results in the rapid KSHV-receptor translocation to the lipid raft (LR) region, and recruitment of ESCRT complex Hrs, Tsg101, EAP45, and CHMP5 and -6 proteins (zip code readers) recognizing the ubiquitinated proteins. (Step 3) KSHV is trafficked via the early Rab5-positive and late Rab7-positive endosomes regulated by the ESCRT and adaptor proteins. (Step 4) Viral capsid released from the late endosome (LE) is rapidly transported to the nuclear periphery using RhoA-GTPase-induced acetylated microtubules and dynein motor proteins, and viral DNA is delivered into the nucleus. (Step 5) Viral gene expression starts and latency is established. c-Cbl knockdown blocks bleb formation, LR translocation of virus, interaction with EphA2R, and productive viral entry and diverts KSHV to a clathrin-lysosomal noninfectious pathway. CIB1 knockdown blocks virus induced blebs, macropinocytosis, and infection induced EphA2R, Src, and ERK1/2 activation. p130Cas knockdown reduces nuclear trafficking of viral DNA and routes KSHV to lysosomal degradation.

Text mining of the figure suggests these Homo sapiens genes: CHMP5, TSG101, CHMP6, RHOA, SRC
